Candidate Homo sapiens genes, from OCR of the figure and alias matching: ACSM3, NOS1, NOS3

Caption: The regulation of nitric oxide after subarachnoid hemorrhage. Schematic demonstrating the production of NO from its precursors and its significance in SAH. Solid arrows depict positive regulatory steps. Dotted, gray arrows depict negative regulatory steps. (a) NO stimulation down the cGMP-mediated signaling pathway is critical for vasodilation and maintenance of cerebral blood flow. All NO donor strategies outlined in the text are intended to stimulate this final common pathway. (b) The three forms of nitric oxide synthases play critical roles in the pathogenesis of SAH and vasospasm. iNOS and eNOS activity are upregulated after SAH. Primate models suggest that nNOS levels decrease after SAH and may precipitate the development of vasospasm, potentially due to Hb-mediated oxidative damage. (c) Classical evidence suggests that NO is scavenged by the Hb that is released into the CSF after SAH-induced vascular injury, as a potential mechanism underlying vasospastic collapse. Hb also may trigger the production of the protein ADMA, an endogenous inhibitor of NOS that is hypothesized to play a major role in vasospasm. (d) NO is metabolized into nitrite (NO2) and nitrate (NO3), which serve as indirect measurements of NO in clinical and animal models. New evidence suggest that nitrite can be metabolized back into NO by hemoglobin in its deoxygenated form, leading to promising investigations regarding nitrite donors for treatment of SAH. (e) Recent investigations, based to a large extent on animal models, focus on the potential role of eNOS uncoupling in the pathogenesis of vasospasm. eNOS uncoupling occurs after SAH, through a mechanism that may stem from binding by ADMA, micronutrient deficiency, presence of superoxide, or lack of the substrate arginine. The eNOS-catalyzed formation of peroxynitrite from NO and reactive oxygen species may contribute to the development of delayed neurologic damage after SAH.
Paper: Nitric Oxide in Cerebral Vasospasm: Theories, Measurement, and Treatment. Michael Siuta, et al. Neurol Res Int. 2013;2013:972417. PMC3708422, Figure 1
Pathway figure: The regulation of nitric oxide after subarachnoid hemorrhage
